Organism: Bacillus mycoides (strain KBAB4) (Bacillus weihenstephanensis)

Sub-pathway: 2-hydroxy-3-oxobutyl phosphate from D-ribulose 5-phosphate
Step 1 of 1: Riboflavin biosynthesis protein RibBA, gene ribBA (BcerKBAB4_3943), UniProt A9VG50, EC 4.1.99.12, 3.5.4.25
  D-ribulose 5-phosphate = (2S)-2-hydroxy-3-oxobutyl phosphate + formate + H(+) [RHEA:18457]
  GTP + 4 H2O = 2,5-diamino-6-hydroxy-4-(5-phosphoribosylamino)-pyrimidine + formate + 2 phosphate + 3 H(+) [RHEA:23704]
  Cofactors: Mg(2+), Mn(2+), Zn(2+)
  Function: Catalyzes the conversion of D-ribulose 5-phosphate to formate and 3,4-dihydroxy-2-butanone 4-phosphate.
  Function: Catalyzes the conversion of GTP to 2,5-diamino-6-ribosylamino-4(3H)-pyrimidinone 5'-phosphate (DARP), formate and pyrophosphate.
  Evidence for the pathway: by sequence model

Sub-pathway: 5-amino-6-(D-ribitylamino)uracil from GTP
Step 1 of 4: Riboflavin biosynthesis protein RibBA, gene ribBA (BcerKBAB4_3943), UniProt A9VG50, EC 4.1.99.12, 3.5.4.25
  D-ribulose 5-phosphate = (2S)-2-hydroxy-3-oxobutyl phosphate + formate + H(+) [RHEA:18457]
  GTP + 4 H2O = 2,5-diamino-6-hydroxy-4-(5-phosphoribosylamino)-pyrimidine + formate + 2 phosphate + 3 H(+) [RHEA:23704]
  Cofactors: Mg(2+), Mn(2+), Zn(2+)
  Evidence for the pathway: by sequence model

Sub-pathway: riboflavin from 2-hydroxy-3-oxobutyl phosphate and 5-amino-6-(D-ribitylamino)uracil
Step 1 of 2: 6,7-dimethyl-8-ribityllumazine synthase, gene ribH (BcerKBAB4_3944), UniProt A9VG51, EC 2.5.1.78
  (2S)-2-hydroxy-3-oxobutyl phosphate + 5-amino-6-(D-ribitylamino)uracil = 6,7-dimethyl-8-(1-D-ribityl)lumazine + phosphate + 2 H2O + H(+) [RHEA:26152]
  Evidence for the pathway: by sequence model

Pathway: riboflavin biosynthesis (cofactor biosynthesis) in Bacillus mycoides (strain KBAB4) (Bacillus weihenstephanensis).
